Kinetic measurements of one enzymatic reaction
Enterococcus faecalis: tyrosine decarboxylase (EC 4.1.1.25), tyrDC (P0DTQ4). Source: Discovery and inhibition of an interspecies gut bacterial pathway for Levodopa metabolism (PMID 31196984).
  forward direction; cofactor Pyridoxal phosphate; rate law Michaelis-Menten; recombinant; 22 °C; kcat/Km(L-Dopa) 3.77e+10 ± 2.3e+09 M^-1 s^-1, Vmax 5.553e-06 ± 1.65e-07 M s^-1, concentration(L-Dopa) 0.0001 to 0.00225 M, Km(L-Dopa) 0.001475 ± 7.928e-05 M, kcat 55.53 ± 2.98 s^-1, concentration(unknown compound) 1.5e-07 M, concentration(Pyridoxal phosphate) 0.0002 M
  forward direction; inhibited by Carbidopa; cofactor Pyridoxal phosphate
  forward direction; inhibited by (S)-alpha-Fluoromethyltyrosine; cofactor Pyridoxal phosphate
Enterococcus faecalis: tyrosine decarboxylase (EC 4.1.1.25), tdc (Q838D6). Source: Gut bacterial tyrosine decarboxylases restrict levels of levodopa in the treatment of Parkinson's disease (PMID 30659181).
  forward direction; cofactor Pyridoxal phosphate; rate law Michaelis-Menten; recombinant; Km(L-Dopa) 0.003 ± 0.0004 M, concentration(unknown compound) 1e-08 M, kcat/Km(L-Dopa) 1.933e+04 M^-1 s^-1, concentration(L-Dopa) 0.0005 to 0.0125 M, kcat 58.85 ± 2.283 s^-1, concentration(Pyridoxal phosphate) 0.0001 M, Vmax 5.883e-07 ± 2.333e-08 M s^-1
  forward direction; inhibited by Carbidopa; cofactor Pyridoxal phosphate; rate law Inhibition; recombinant; Ki(Carbidopa) 7.06e-05 M, concentration(Carbidopa) 2e-06 to 0.001024 M, IC50(Carbidopa) 9.38e-05 M, concentration(L-Dopa) 0.001 M, concentration(Pyridoxal phosphate) 0.0001 M, concentration(unknown compound) 1e-08 M, Km(L-Dopa) 0.003043 M
Enterococcus faecium: tyrosine decarboxylase (EC 4.1.1.25). Source: Gut bacterial tyrosine decarboxylases restrict levels of levodopa in the treatment of Parkinson's disease (PMID 30659181).
  forward direction; cofactor Pyridoxal phosphate; rate law Michaelis-Menten; recombinant; concentration(Pyridoxal phosphate) 0.0001 M, Km(L-Dopa) 0.0072 ± 0.0008 M, concentration(unknown compound) 1e-08 M, kcat/Km(L-Dopa) 5867 M^-1 s^-1, concentration(L-Dopa) 0.0005 to 0.0125 M, kcat 42.48 ± 2.217 s^-1, Vmax 4.25e-07 ± 2.167e-08 M s^-1
  forward direction; inhibited by Carbidopa; cofactor Pyridoxal phosphate; rate law Inhibition; recombinant; Km(L-Dopa) 0.007244 M, concentration(Carbidopa) 2e-06 to 0.001024 M, IC50(Carbidopa) 7.92e-05 M, Ki(Carbidopa) 6.96e-05 M, concentration(unknown compound) 1e-08 M, concentration(L-Dopa) 0.001 M, concentration(Pyridoxal phosphate) 0.0001 M
Enterococcus faecium: tyrosine decarboxylase (EC 4.1.1.25), tdc (A0A481NV25). Source: Gut bacterial tyrosine decarboxylases restrict levels of levodopa in the treatment of Parkinson's disease (PMID 30659181).
  forward direction; cofactor Pyridoxal phosphate; rate law Michaelis-Menten; recombinant; Km(L-Dopa) 0.0004 ± 0.0001 M, concentration(unknown compound) 1e-08 M, kcat/Km(L-Dopa) 1.273e+04 M^-1 s^-1, Vmax 5.667e-08 ± 3.333e-09 M s^-1, concentration(Pyridoxal phosphate) 0.0001 M, concentration(L-Dopa) 0.0005 to 0.0125 M, kcat 5.707 ± 0.35 s^-1
  forward direction; inhibited by Carbidopa; cofactor Pyridoxal phosphate; rate law Inhibition; recombinant; concentration(Carbidopa) 2e-06 to 0.001024 M, Km(L-Dopa) 0.0004481 M, IC50(Carbidopa) 0.0002013 M, Ki(Carbidopa) 9.51e-05 M, concentration(unknown compound) 1e-08 M, concentration(L-Dopa) 0.0005 M, concentration(Pyridoxal phosphate) 0.0001 M
Homo sapiens: histidine decarboxylase (EC 4.1.1.22), HDC (P19113). Source: Structural study reveals that Ser-354 determines substrate specificity on human histidine decarboxylase (PMID 22767596).
  forward direction; cofactor Pyridoxal phosphate
  values for mutant S354G C-terminal truncated (2-477), pH 6.8, 37.0 °C: Km(L-Dopa) 0.00013 M, kcat(L-Dopa) 1.29 s^-1, kcat/Km(L-Dopa) 9900 M^-1 s^-1
Homo sapiens: aromatic-L-amino-acid decarboxylase (EC 4.1.1.28), DDC (P20711). Source: Molecular insights into the pathogenicity of variants associated with the aromatic amino acid decarboxylase deficiency (PMID 21541720).
  forward direction; cofactor Pyridoxal phosphate; rate law Michaelis-Menten; recombinant; pH 7.4, 25 °C; Km(L-Dopa) 0.000108 ± 1e-05 M, kcat 7.6 ± 0.1 s^-1, concentration(unknown compound) 3e-07 M, kcat/Km(L-Dopa) 7.06e+04 ± 8400 M^-1 s^-1, concentration(L-Dopa) 5e-05 to 0.002 M
  forward direction; cofactor Pyridoxal phosphate
  forward direction; cofactor Pyridoxal phosphate; recombinant; pH 7.4, 10 °C; concentration(unknown compound) 6e-06 M, kcat 3.02 ± 0.03 s^-1, concentration(L-Dopa) 0.005 M
Homo sapiens: aromatic-L-amino-acid decarboxylase (EC 4.1.1.28), DDC (P20711). Source: Gut bacterial tyrosine decarboxylases restrict levels of levodopa in the treatment of Parkinson's disease (PMID 30659181).
  forward direction; cofactor Pyridoxal phosphate; rate law Michaelis-Menten; recombinant; concentration(L-Dopa) 0.0001 to 0.001 M, concentration(Pyridoxal phosphate) 0.0001 M, concentration(unknown compound) 1e-08 M, Km(L-Dopa) 0.0001 ± 1e-05 M, kcat 2.282 ± 0.05 s^-1, Vmax 2.333e-08 ± 5e-10 M s^-1, kcat/Km(L-Dopa) 2.612e+04 M^-1 s^-1
  forward direction; inhibited by Carbidopa; cofactor Pyridoxal phosphate; rate law Inhibition; recombinant; Km(L-Dopa) 8.73e-05 M, concentration(Carbidopa) 5e-09 to 2.56e-06 M, concentration(unknown compound) 1e-08 M, concentration(Pyridoxal phosphate) 0.0001 M, Ki(Carbidopa) 5e-09 M, IC50(Carbidopa) 1e-08 M, concentration(L-Dopa) 0.0001 M
Homo sapiens: aromatic-L-amino-acid decarboxylase (EC 4.1.1.28), DDC (P20711). Source: Discovery and inhibition of an interspecies gut bacterial pathway for Levodopa metabolism (PMID 31196984).
  forward direction; inhibited by Carbidopa; cofactor Pyridoxal phosphate
Periplaneta americana: aromatic-L-amino-acid decarboxylase (EC 4.1.1.28). Source: Some aspects on L-dopa decarboxylase and p-tyrosine decarboxylase in the central nervous and peripheral tissues of the American cockroach Periplaneta americana (PMID 2888574).
  forward direction; tissue brain; pH 7.5, 22 °C; Vmax 1.453e-08 ± 1.278e-09 mol s^-1 g^-1, Vmax/Km(L-Dopa) 0.0005389 l g^-1 s^-1, Km(L-Dopa) 2.7e-05 ± 1.2e-05 M, concentration(L-Dopa) 0.001 M
  forward direction; tissue brain; pH 7.5, 22 °C; Km(L-Dopa) 2.1e-05 ± 8e-06 M, concentration(L-Dopa) 0.001 M, Vmax 1.542e-08 ± 1.417e-09 mol s^-1 g^-1, Vmax/Km(L-Dopa) 0.0007278 l g^-1 s^-1
  forward direction; tissue epidermis; pH 7.5, 22 °C; Vmax/Km(L-Dopa) 0.003844 l g^-1 s^-1, concentration(L-Dopa) 0.001 M, Km(L-Dopa) 1.7e-05 ± 4e-06 M, Vmax 6.536e-08 ± 3.722e-09 mol s^-1 g^-1
  forward direction; tissue epidermis; pH 7.5, 22 °C; Km(L-Dopa) 0.000267 ± 2.6e-05 M, Vmax/Km(L-Dopa) 0.0001667 l g^-1 s^-1, concentration(L-Dopa) 0.001 M, Vmax 1.694e-09 ± 1.667e-10 mol s^-1 g^-1
  forward direction; tissue epidermis; pH 7.5, 22 °C; Vmax/Km(L-Dopa) 0.000225 l g^-1 s^-1, concentration(L-Dopa) 0.001 M, Km(L-Dopa) 2e-05 ± 3e-06 M, Vmax 5.333e-09 ± 1.111e-10 mol s^-1 g^-1
Rattus norvegicus: aromatic-L-amino-acid decarboxylase (EC 4.1.1.28), Ddc (P14173). Source: Rat liver aromatic L-amino acid decarboxylase: spectroscopic and kinetic analysis of the coenzyme and reaction intermediates (PMID 8422386).
  forward direction; tissue liver; cofactor Pyridoxal phosphate; recombinant; pH 7, 25 °C; Km(L-Dopa) 8.6e-05 M, concentration(Pyridoxal phosphate) 5e-06 M, concentration(L-Dopa) 1e-05 to 0.001 M, kcat 5 s^-1
Sus scrofa: aromatic-L-amino-acid decarboxylase (EC 4.1.1.28), DDC (P80041). Source: Reaction of dopa decarboxylase with L-aromatic amino acids under aerobic and anaerobic conditions (PMID 11085948).
  forward direction; tissue kidney; cofactor Pyridoxal phosphate; recombinant; pH 7.5, 25 °C; Km(L-Dopa) 7.03e-05 ± 5.2e-06 M, concentration(unknown compound) 7.4e-08 M, kcat 4.26 ± 0.21 s^-1
  forward direction; tissue kidney; cofactor Pyridoxal phosphate; recombinant; pH 7.5, 25 °C; kcat 2.57 ± 0.17 s^-1, concentration(unknown compound) 7.4e-08 M, Km(L-Dopa) 3.5e-05 ± 1.1e-05 M
  forward direction; tissue kidney; cofactor Pyridoxal phosphate

Reaction: L-Dopa <-> CO2 + Dopamine (SABIO-RK)